Deacetylisoipecoside (cpd04512) in ModelSEED biochemistry

formula C25H34NO11, charge 1, mass 523.0; SMILES C=C[C@H]1[C@H](O[C@@H]2O[C@H](CO)[C@@H](O)[C@H](O)[C@H]2O)OC=C(C(=O)OC)[C@H]1C[C@@H]1[NH2+]CCc2cc(O)c(O)cc21; InChIKey MTAVTRZTGFLKSC-ONGZBVEHSA-O

Synonyms: (1S)-deacetylisoipecoside; (2S,3R,4S)-4-{[(1S)-6,7-dihydroxy-1,2,3,4-tetrahydroisoquinolinium-1-yl]methyl}-3-ethenyl-5-(methoxycarbonyl)-3,4-dihydro-2H-pyran-2-yl beta-D-glucopyranoside; N-deacetylisoipecoside; deacetylisoipecoside cation

KEGG C07304; MetaCyc DEACETYLISOIPECOSIDE; ChEBI 58091

Formed in:
- Secologanin + Dopamine => H2O + Deacetylisoipecoside (rxn04007, EC 4.3.3.3)
- Demethylisoalangiside => Deacetylisoipecoside (rxn04118)
- Protoemetine => Deacetylisoipecoside (rxn04120)
Consumed in:
- S-Adenosyl-L-methionine + Deacetylisoipecoside <=> S-Adenosyl-homocysteine + H+ + 6-O-methyl-N-deacetylisoipecoside (rxn46493)